CS (Homo sapiens): relations recorded in Recon X
These relations were computed from reaction records, so a cited paper may support only one of the underlying steps.

CS catalyses a step that follows the step catalysed by ACAA2 [PMID 7649996, 7775433, 7923814, 9469587, 9568246, 9819701 and 10 more]; ACADM [PMID 2565344, 3035565, 9819701, 9933076, 16006620, 20195903 and 1 more]; ACADS [PMID 2565344, 3035565, 9933076, 16006620, 20195903, 20490924]; ACADVL [PMID 9933076, 16006620, 20195903, 20490924]; ACAT1 [PMID 676035, 3709573, 6824331, 9792662, 9809442, 9933076 and 5 more]; ACSS1 [PMID 4326157, 6824331, 9792662, 9809442, 9933076, 11150295 and 6 more]; ADH1A [PMID 9933076, 16006620]; ADH1B [PMID 9933076, 16006620]; ADH1C [PMID 9933076, 16006620]; ADH4 [PMID 9933076, 16006620]; ADH5 [PMID 9933076, 16006620]; ADH6 [PMID 9933076, 16006620]; ADH7 [PMID 9933076, 16006620]; ALDH6A1 [PMID 1527093, 6418146, 9933076, 10947204, 16006620]; CRAT [PMID 3759988, 9933076, 16006620]; DLD [PMID 3174635, 6824331, 9045657, 9792662, 9809442, 9933076 and 7 more]; ECHS1 [PMID 9933076, 16006620, 20195903, 20490924]; ENPP1 [PMID 1121274, 1679347, 3194209, 6378901, 8241273, 9933076 and 1 more]; GCAT [PMID 3536927, 6824331, 9792662, 9809442, 9933076, 10712613 and 4 more]; GOT2 [PMID 106132, 6930651, 7460273, 9933076, 16006620]; HADH [PMID 9933076, 16006620, 20195903, 20490924]; HADHB [PMID 1550553, 6824331, 7649996, 7775433, 7923814, 9469587 and 17 more]; HMGCL [PMID 6824331, 8440722, 9792662, 9809442, 9933076, 11129331 and 4 more]; MDH2 [PMID 6824331, 9792106, 9792662, 9809442, 9933076, 15565635 and 8 more]; MLYCD [PMID 9933076, 12123667, 12955715, 16006620].
CS catalyses a step that follows the step catalysed by NAGS [PMID 7126172, 8898873, 9933076, 12459178, 12594532, 16006620]; PANK1 [PMID 1121274, 1679347, 3194209, 6378901, 8241273, 9933076 and 1 more]; PANK2 [PMID 1121274, 1679347, 3194209, 6378901, 8241273, 9933076 and 1 more]; PANK3 [PMID 1121274, 1679347, 3194209, 6378901, 8241273, 9933076 and 1 more]; PANK4 [PMID 1121274, 1679347, 3194209, 6378901, 8241273, 9933076 and 1 more]; PC [PMID 106132, 4826475, 6548474, 6824331, 9585002, 9597748 and 13 more]; PDHA1 [PMID 3174635, 6824331, 9045657, 9792662, 9809442, 9933076 and 7 more]; PDHA2 [PMID 3174635, 6824331, 9045657, 9792662, 9809442, 9933076 and 7 more]; PDHB [PMID 3174635, 6824331, 9045657, 9792662, 9809442, 9933076 and 7 more]; PDHX [PMID 3174635, 6824331, 9045657, 9792662, 9809442, 9933076 and 7 more].
CS catalyses a step that precedes the step catalysed by ACAA2 [PMID 7649996, 7775433, 7923814, 9469587, 9568246, 9819701 and 10 more]; ACADM [PMID 2565344, 3035565, 9819701, 9933076, 16006620, 20195903 and 1 more]; ACADS [PMID 2565344, 3035565, 9933076, 16006620, 20195903, 20490924]; ACADVL [PMID 9933076, 16006620, 20195903, 20490924]; ACAT1 [PMID 676035, 3709573, 6824331, 9792662, 9809442, 9933076 and 5 more]; ACO2 [PMID 106132, 1052766, 1946331, 6824331, 9630632, 9792662 and 10 more]; ACOT2 [PMID 9153233, 9933076, 10092594, 10578051, 10817395, 10944470 and 6 more]; ACOT7 [PMID 9153233, 9933076, 10092594, 10578051, 10817395, 10944470 and 6 more]; ACSL1 [PMID 9784915, 9933076, 10479480, 10675551, 11707336, 16006620]; ACSL3 [PMID 9784915, 9933076, 10479480, 10675551, 11707336, 16006620]; ACSL4 [PMID 9784915, 9933076, 10479480, 10675551, 11707336, 16006620]; ACSL5 [PMID 9784915, 9933076, 10479480, 10675551, 11707336, 16006620]; ACSM1 [PMID 3297476, 6824331, 9792662, 9809442, 9933076, 10434065 and 6 more]; ACSS1 [PMID 4326157, 6824331, 9792662, 9809442, 9933076, 11150295 and 6 more]; ADH1A [PMID 9933076, 16006620]; ADH1B [PMID 9933076, 16006620]; ADH1C [PMID 9933076, 16006620]; ADH4 [PMID 9933076, 16006620]; ADH5 [PMID 9933076, 16006620]; ADH6 [PMID 9933076, 16006620]; ADH7 [PMID 9933076, 16006620]; ALDH6A1 [PMID 1527093, 6418146, 6824331, 9792662, 9809442, 9933076 and 5 more]; AMT [PMID 9933076, 15263083, 16006620, 16511074]; BCKDHA [PMID 1429740, 2188967, 2914958, 6824331, 7918575, 9792662 and 9 more]; BCKDHB [PMID 1429740, 2188967, 2699399, 2914958, 6824331, 7918575 and 11 more].
CS catalyses a step that precedes the step catalysed by CPT2 [PMID 1528846, 1988962, 6824331, 7711730, 9792662, 9809442 and 6 more]; CRAT [PMID 3759988, 9933076, 11257506, 16006620]; DBT [PMID 1429740, 2188967, 2914958, 6824331, 7918575, 9792662 and 9 more]; DLD [PMID 106132, 1429740, 1542694, 2188967, 2914958, 3174635 and 24 more]; DLST [PMID 106132, 1542694, 2188967, 6824331, 8076640, 9727038 and 12 more]; ECHS1 [PMID 9933076, 16006620, 20195903, 20490924]; ENPP1 [PMID 1121274, 1679347, 3194209, 6378901, 8241273, 9933076 and 1 more]; ENTPD1 [PMID 7592562, 9933076, 16006620]; ENTPD3 [PMID 7592562, 9933076, 16006620]; ENTPD8 [PMID 7592562, 9933076, 16006620]; GCAT [PMID 3536927, 6824331, 9792662, 9809442, 9933076, 10712613 and 4 more]; GLDC [PMID 9933076, 15263083, 16006620, 16511074]; GLYAT [PMID 657530, 3707752, 9933076, 10079066, 10903396, 11406611 and 1 more]; GMPS [PMID 4073493, 9933076, 16006620]; HADH [PMID 9933076, 16006620, 20195903, 20490924]; HADHB [PMID 1550553, 6824331, 7649996, 7775433, 7923814, 9469587 and 17 more]; MCAT [PMID 9933076, 12882974, 16006620]; MCCC1 [PMID 7059658, 9933076, 16006620]; MCCC2 [PMID 7059658, 9933076, 16006620]; NAGS [PMID 7126172, 8898873, 9933076, 12459178, 12594532, 16006620]; OGDH [PMID 106132, 1542694, 6824331, 8076640, 9792662, 9809442 and 8 more]; PANK1 [PMID 1121274, 1679347, 3194209, 6378901, 8241273, 9933076 and 1 more]; PANK2 [PMID 1121274, 1679347, 3194209, 6378901, 8241273, 9933076 and 1 more]; PANK3 [PMID 1121274, 1679347, 3194209, 6378901, 8241273, 9933076 and 1 more]; PANK4 [PMID 1121274, 1679347, 3194209, 6378901, 8241273, 9933076 and 1 more].
CS catalyses a step that precedes the step catalysed by PDHA1 [PMID 3174635, 6824331, 9045657, 9792662, 9809442, 9933076 and 7 more]; PDHA2 [PMID 3174635, 6824331, 9045657, 9792662, 9809442, 9933076 and 7 more]; PDHB [PMID 3174635, 6824331, 9045657, 9792662, 9809442, 9933076 and 7 more]; PDHX [PMID 1542694, 3174635, 6824331, 9045657, 9792662, 9809442 and 8 more]; SCD [PMID 8076640, 9620315, 9933076, 16006620]; SCD5 [PMID 8076640, 9620315, 9933076, 16006620]; SCP2 [PMID 9933076, 10706581, 16006620]; SLC25A16 [PMID 9933076, 14598172, 16006620]; SPR [PMID 1735445, 1988962, 2355017, 6361812, 7892212, 9933076 and 1 more]; SUCLA2 [PMID 9765291, 9933076, 13783048, 16006620]; SUCLG1 [PMID 9765291, 9933076, 13783048, 16006620]; SUCLG2 [PMID 9765291, 9933076, 13783048, 16006620].
CS controls consumption of Oxaloacetate [PMID 9933076, 16006620]; acetyl-CoA(4-) [PMID 106132, 6824331, 9792662, 9809442, 9933076, 16006620 and 3 more].
CS controls production of citrate(3-) [PMID 106132, 6824331, 9792662, 9809442, 9933076, 16006620 and 3 more]; coenzyme A(4-) [PMID 106132, 6824331, 9792662, 9809442, 9933076, 16006620 and 3 more].